Pathway figure: Scheme of metabolic pathways for the synthesis of glycogen and glucosylglycerol in Synechocystis
Paper: Lethality caused by ADP-glucose accumulation is suppressed by salt-induced carbon flux redirection in cyanobacteria. Sandra Díaz-Troya, et al. J Exp Bot. 2020 Mar 25;71(6):2005-2017. PMC7242066, F1

Caption: Scheme of metabolic pathways for the synthesis of glycogen and glucosylglycerol in Synechocystis. AGP, ADP-glucose pyrophosphorylase; EDP, Entner–Doudoroff pathway; FBA, fructose bisphosphate aldolase; FBPase, fructose bisphosphatase; GGPP, glucosylglycerolphosphate phosphatase; GGPS, glucosylglycerolphosphate synthase; GlgA1/2, glycogen synthases; GlgB, glycogen branching enzyme; GlgP1/2, glycogen phosphorylases; GlgX, glycogen debranching enzyme; GPD, glycerol-3-phosphate dehydrogenase; OPP, oxidative pentose phosphate pathway; P, phosphate; PFK, phosphofructokinase; PGI, Glucose-6-phosphate isomerase; PGM, phosphoglucomutase; TIM, triosephosphate isomerase. (This figure is available in colour at JXB online.)
